Relations of Homo sapiens MS4A3 in Comparative Toxicogenomics Database, through Pathway Commons

MS4A3 is affected by 5-aza-2'-deoxycytidine [PMID 19194470]; T-2 toxin [PMID 34581912]; alpha phellandrene [PMID 25075043]; benzo[a]pyrene [PMID 27901495]; butyric acid [PMID 34581912]; cyclophosphamide [PMID 17403535]; hydrogen peroxide [PMID 34581912].